Relations of Homo sapiens ABHD2 in Comparative Toxicogenomics Database, through Pathway Commons
This database curates links between chemicals and genes. Its gene-to-gene pairs are inferred by rule, often only because both genes are linked to the same chemical, so the cited papers may not show a direct effect.

ABHD2 has its expression controlled by EGF [PMID 24758408]; INS [PMID 28628672]; PPARA [PMID 19710929].
ABHD2 has its state changed by AQP7 [PMID 11972053, 32406909]; AQP9 [PMID 11972053, 19341753, 32406909]; AS3MT [PMID 28537708, 32406909]; CTSL [PMID 23968587, 32406909]; GSTO1 [PMID 16930657, 32406909]; PNP [PMID 12928150, 19248796, 32406909]; SLCO1B1 [PMID 16479312, 32406909].
ABHD2 is affected by 17beta-estradiol [PMID 24758408, 26865669, 28711546, 31614463, 32145629, 32234386 and 2 more]; 17beta-hydroxy-5alpha-androstan-3-one [PMID 29581250]; 2,2',4,4',5,5'-hexachlorobiphenyl [PMID 23146750]; 2,2',4,4'-Tetrabromodiphenyl ether [PMID 23146750]; 2,3,7,8-tetrachlorodibenzodioxine [PMID 20106945, 21632981, 33387578]; 3-isobutyl-1-methyl-7H-xanthine [PMID 28628672]; 4,4'-sulfonyldiphenol [PMID 28628672, 31601247]; CGP 52608 [PMID 28238834]; Enterolactone [PMID 19167446]; Glyphosate [PMID 28711546]; O-methyleugenol [PMID 32234424]; Selenium [PMID 19244175]; Vitamin E [PMID 19244175]; Zinc deficiency [PMID 18593933]; aflatoxin B1 [PMID 30157460]; all-trans-retinoic acid [PMID 33167477]; arsenite(3-) [PMID 32406909]; benzo[a]pyrene [PMID 20064835, 20127859, 27901495, 32234424]; benzo[a]pyrene diol epoxide I [PMID 19150397, 20018196]; bisphenol A [PMID 20678512, 23146750, 25181051, 28711546, 29097150, 30816183 and 5 more]; bisphenol F [PMID 28628672]; bortezomib [PMID 20977926]; butanal [PMID 26079696]; caffeine [PMID 35688186]; clomiphene [PMID 26865669].
ABHD2 is affected by copper(II) sulfate [PMID 19549813]; crocidolite asbestos [PMID 18687144, 19446018]; cyclosporin A [PMID 20106945]; dexamethasone [PMID 28628672]; diazinon [PMID 22964155]; diethylstilbestrol [PMID 26865669]; dimethylarsinous acid [PMID 23487506]; estrone [PMID 26865669]; ethyl methanesulfonate [PMID 23649840]; formaldehyde [PMID 23649840]; fulvestrant [PMID 26865669]; genistein [PMID 26865669]; hexestrol [PMID 26865669]; indometacin [PMID 28628672]; lead(0) [PMID 28903495]; mestranol [PMID 26865669]; methyl methanesulfonate [PMID 23649840]; methylarsonous acid [PMID 23487506]; paracetamol [PMID 21420995, 22230336, 29067470, 33387578]; picene [PMID 32251684]; pirinixic acid [PMID 19710929]; potassium chromate [PMID 22714537]; raloxifene hydrochloride [PMID 26865669]; silicon dioxide [PMID 23806026]; sodium arsenite [PMID 29319823].
ABHD2 is affected by sunitinib [PMID 31533062]; testosterone enanthate [PMID 17440010]; trichostatin A [PMID 28542535]; valproic acid [PMID 23179753, 25979313, 27188386, 29154799].
ABHD2 is in a complex with G3BP1; RORA.